A lipid-related gene of Homo sapiens (LIPID MAPS Proteome Database).

Function: May play an role in the regulation of Ins(1,4,5)P3 around the endoplasmic reticulum.
Similarity: Contains 1 C2 domain. {ECO
Similarity: Contains 1 PH domain. {ECO
Similarity: Contains 1 PI-PLC X-box domain. {ECO
Similarity: Contains 1 PI-PLC Y-box domain. {ECO
Subcellular Location: Cytoplasm. Note=Predominantly localized to perinuclear areas in both myoblast and myotube C2C12 cells.
GO function: calcium ion binding (IEA); GABA receptor binding (IDA); phosphatidylinositol phospholipase C activity (IEA); signal transducer activity (IEA)
GO process: B-1a B cell differentiation (IEA); B cell proliferation involved in immune response (IEA); gamma-aminobutyric acid signaling pathway (IEA); intracellular signal transduction (IEA); lipid metabolic process (IEA); negative regulation of B cell receptor signaling pathway (IEA); positive regulation of receptor binding (IEA); regulation of peptidyl-serine phosphorylation (IEA); regulation of synaptic transmission, GABAergic (IEA)
GO component: cytoplasm (IEA)
Domains: C2 domain; EF-hand domain pair; Inactive phospholipase C-like protein 2; PLC-like phosphodiesterase, TIM beta/alpha-barrel domain; Phosphoinositide phospholipase C family; Phospholipase C, phosphatidylinositol-specific , X domain; Phospholipase C, phosphatidylinositol-specific, Y domain; Phospholipase C, phosphoinositol-specific, EF-hand-like; Pleckstrin homology domain; Pleckstrin homology-like domain

The entry described above is PLCL2, phospholipase C-like 2 (Homo sapiens).